Glyphosate (part 3 of 4)
Rattus norvegicus, Comparative Toxicogenomics Database, MeSH D000097797

- [azoxystrobin co-treated with 2-chloro-N-(4-chlorobiphenyl-2-yl)nicotinamide co-treated with Chlorpyrifos co-treated with Glyphosate co-treated with imidacloprid co-treated with Thiabendazole] results in increased expression of NFE2 mRNA (PMID 33854195)
- Acetylcysteine inhibits the reaction [Glyphosate results in decreased expression of NFE2L2 mRNA] (PMID 33797725)
- [azoxystrobin co-treated with 2-chloro-N-(4-chlorobiphenyl-2-yl)nicotinamide co-treated with Chlorpyrifos co-treated with Glyphosate co-treated with imidacloprid co-treated with Thiabendazole] results in decreased expression of NFIL3 mRNA (PMID 33854195)
- Fulvestrant inhibits the reaction [Glyphosate results in increased expression of NOX1 protein] (PMID 34906888)
- NOX1 protein affects the reaction [Glyphosate results in decreased expression of OCLN protein] (PMID 34906888)
- NOX1 protein affects the reaction [Glyphosate results in decreased expression of SOD2 protein] (PMID 34906888)
- NOX1 protein affects the reaction [Glyphosate results in decreased expression of TJP1 protein] (PMID 34906888)
- [azoxystrobin co-treated with 2-chloro-N-(4-chlorobiphenyl-2-yl)nicotinamide co-treated with Chlorpyrifos co-treated with Glyphosate co-treated with imidacloprid co-treated with Thiabendazole] results in increased expression of NR0B2 mRNA (PMID 33854195)
- [azoxystrobin co-treated with 2-chloro-N-(4-chlorobiphenyl-2-yl)nicotinamide co-treated with Chlorpyrifos co-treated with Glyphosate co-treated with imidacloprid co-treated with Thiabendazole] results in increased expression of NR1D1 mRNA (PMID 33854195)
- [azoxystrobin co-treated with 2-chloro-N-(4-chlorobiphenyl-2-yl)nicotinamide co-treated with Chlorpyrifos co-treated with Glyphosate co-treated with imidacloprid co-treated with Thiabendazole] results in increased expression of NR1D2 mRNA (PMID 33854195)
- [azoxystrobin co-treated with 2-chloro-N-(4-chlorobiphenyl-2-yl)nicotinamide co-treated with Chlorpyrifos co-treated with Glyphosate co-treated with imidacloprid co-treated with Thiabendazole] results in decreased expression of NUCKS1 mRNA (PMID 33854195)
- Acetylcysteine inhibits the reaction [Glyphosate results in decreased expression of OCLN protein] (PMID 34906888)
- [azoxystrobin co-treated with 2-chloro-N-(4-chlorobiphenyl-2-yl)nicotinamide co-treated with Chlorpyrifos co-treated with Glyphosate co-treated with imidacloprid co-treated with Thiabendazole] results in increased methylation of OLR943 gene (PMID 33854195)
- [azoxystrobin co-treated with 2-chloro-N-(4-chlorobiphenyl-2-yl)nicotinamide co-treated with Chlorpyrifos co-treated with Glyphosate co-treated with imidacloprid co-treated with Thiabendazole] results in decreased expression of OPLAH mRNA (PMID 33854195)
- [azoxystrobin co-treated with 2-chloro-N-(4-chlorobiphenyl-2-yl)nicotinamide co-treated with Chlorpyrifos co-treated with Glyphosate co-treated with imidacloprid co-treated with Thiabendazole] results in decreased methylation of ORAI3 gene (PMID 33854195)
- [azoxystrobin co-treated with 2-chloro-N-(4-chlorobiphenyl-2-yl)nicotinamide co-treated with Chlorpyrifos co-treated with Glyphosate co-treated with imidacloprid co-treated with Thiabendazole] results in decreased methylation of PABIR1 gene (PMID 33854195)
- [azoxystrobin co-treated with 2-chloro-N-(4-chlorobiphenyl-2-yl)nicotinamide co-treated with Chlorpyrifos co-treated with Glyphosate co-treated with imidacloprid co-treated with Thiabendazole] results in increased methylation of PARPBP gene (PMID 33854195)
- Acetylcysteine inhibits the reaction [Glyphosate results in increased expression of PCNA protein] (PMID 33797725)
- [azoxystrobin co-treated with 2-chloro-N-(4-chlorobiphenyl-2-yl)nicotinamide co-treated with Chlorpyrifos co-treated with Glyphosate co-treated with imidacloprid co-treated with Thiabendazole] results in decreased expression of PDLIM1 mRNA (PMID 33854195)
- [azoxystrobin co-treated with 2-chloro-N-(4-chlorobiphenyl-2-yl)nicotinamide co-treated with Chlorpyrifos co-treated with Glyphosate co-treated with imidacloprid co-treated with Thiabendazole] results in increased expression of PDP1 mRNA (PMID 33854195)
- [Glyphosate affects the expression of PDYN protein] which results in decreased abundance of alpha-neoendorphin (PMID 34474092)
- [Glyphosate affects the expression of PDYN protein] which results in decreased abundance of alpha-neoendorphin metabolite (PMID 34474092)
- [Glyphosate affects the expression of PDYN protein] which results in decreased abundance of rimorphin (PMID 34474092)
- [azoxystrobin co-treated with 2-chloro-N-(4-chlorobiphenyl-2-yl)nicotinamide co-treated with Chlorpyrifos co-treated with Glyphosate co-treated with imidacloprid co-treated with Thiabendazole] results in decreased methylation of PDZD2 gene (PMID 33854195)
- [azoxystrobin co-treated with 2-chloro-N-(4-chlorobiphenyl-2-yl)nicotinamide co-treated with Chlorpyrifos co-treated with Glyphosate co-treated with imidacloprid co-treated with Thiabendazole] results in decreased expression of PER1 mRNA (PMID 33854195)
- [azoxystrobin co-treated with 2-chloro-N-(4-chlorobiphenyl-2-yl)nicotinamide co-treated with Chlorpyrifos co-treated with Glyphosate co-treated with imidacloprid co-treated with Thiabendazole] results in increased expression of PER3 mRNA (PMID 33854195)
- [azoxystrobin co-treated with 2-chloro-N-(4-chlorobiphenyl-2-yl)nicotinamide co-treated with Chlorpyrifos co-treated with Glyphosate co-treated with imidacloprid co-treated with Thiabendazole] results in decreased expression of PGK1 mRNA (PMID 33854195)
- [Endosulfan co-treated with Glyphosate] results in increased expression of PGR protein (PMID 31550491)
- [azoxystrobin co-treated with 2-chloro-N-(4-chlorobiphenyl-2-yl)nicotinamide co-treated with Chlorpyrifos co-treated with Glyphosate co-treated with imidacloprid co-treated with Thiabendazole] results in increased expression of PIAS3 mRNA (PMID 33854195)
- [azoxystrobin co-treated with 2-chloro-N-(4-chlorobiphenyl-2-yl)nicotinamide co-treated with Chlorpyrifos co-treated with Glyphosate co-treated with imidacloprid co-treated with Thiabendazole] results in increased expression of PIP4P1 mRNA (PMID 33854195)
- [azoxystrobin co-treated with 2-chloro-N-(4-chlorobiphenyl-2-yl)nicotinamide co-treated with Chlorpyrifos co-treated with Glyphosate co-treated with imidacloprid co-treated with Thiabendazole] results in increased expression of PLEKHG5 mRNA (PMID 33854195)
- [azoxystrobin co-treated with 2-chloro-N-(4-chlorobiphenyl-2-yl)nicotinamide co-treated with Chlorpyrifos co-treated with Glyphosate co-treated with imidacloprid co-treated with Thiabendazole] results in increased expression of PLK2 mRNA (PMID 33854195)
- [azoxystrobin co-treated with 2-chloro-N-(4-chlorobiphenyl-2-yl)nicotinamide co-treated with Chlorpyrifos co-treated with Glyphosate co-treated with imidacloprid co-treated with Thiabendazole] results in decreased methylation of PLPP4 gene (PMID 33854195)
- [azoxystrobin co-treated with 2-chloro-N-(4-chlorobiphenyl-2-yl)nicotinamide co-treated with Chlorpyrifos co-treated with Glyphosate co-treated with imidacloprid co-treated with Thiabendazole] results in decreased expression of PMVK mRNA (PMID 33854195)
- [azoxystrobin co-treated with 2-chloro-N-(4-chlorobiphenyl-2-yl)nicotinamide co-treated with Chlorpyrifos co-treated with Glyphosate co-treated with imidacloprid co-treated with Thiabendazole] results in decreased expression of PNKD mRNA (PMID 33854195)
- [azoxystrobin co-treated with 2-chloro-N-(4-chlorobiphenyl-2-yl)nicotinamide co-treated with Chlorpyrifos co-treated with Glyphosate co-treated with imidacloprid co-treated with Thiabendazole] results in decreased expression of PNRC1 mRNA (PMID 33854195)
- [azoxystrobin co-treated with 2-chloro-N-(4-chlorobiphenyl-2-yl)nicotinamide co-treated with Chlorpyrifos co-treated with Glyphosate co-treated with imidacloprid co-treated with Thiabendazole] results in decreased methylation of POR gene (PMID 33854195)
- [azoxystrobin co-treated with 2-chloro-N-(4-chlorobiphenyl-2-yl)nicotinamide co-treated with Chlorpyrifos co-treated with Glyphosate co-treated with imidacloprid co-treated with Thiabendazole] results in decreased expression of PPARD mRNA (PMID 33854195)
- [azoxystrobin co-treated with 2-chloro-N-(4-chlorobiphenyl-2-yl)nicotinamide co-treated with Chlorpyrifos co-treated with Glyphosate co-treated with imidacloprid co-treated with Thiabendazole] results in increased expression of PRDM15 mRNA (PMID 33854195)
- [azoxystrobin co-treated with 2-chloro-N-(4-chlorobiphenyl-2-yl)nicotinamide co-treated with Chlorpyrifos co-treated with Glyphosate co-treated with imidacloprid co-treated with Thiabendazole] results in decreased expression of PRELID2 mRNA (PMID 33854195)
- [azoxystrobin co-treated with 2-chloro-N-(4-chlorobiphenyl-2-yl)nicotinamide co-treated with Chlorpyrifos co-treated with Glyphosate co-treated with imidacloprid co-treated with Thiabendazole] results in decreased expression of PRELP mRNA (PMID 33854195)
- [azoxystrobin co-treated with 2-chloro-N-(4-chlorobiphenyl-2-yl)nicotinamide co-treated with Chlorpyrifos co-treated with Glyphosate co-treated with imidacloprid co-treated with Thiabendazole] results in decreased expression of PROSER2 mRNA (PMID 33854195)
- [azoxystrobin co-treated with 2-chloro-N-(4-chlorobiphenyl-2-yl)nicotinamide co-treated with Chlorpyrifos co-treated with Glyphosate co-treated with imidacloprid co-treated with Thiabendazole] results in increased expression of PRPF39 mRNA (PMID 33854195)
- [azoxystrobin co-treated with 2-chloro-N-(4-chlorobiphenyl-2-yl)nicotinamide co-treated with Chlorpyrifos co-treated with Glyphosate co-treated with imidacloprid co-treated with Thiabendazole] results in decreased methylation of PRSS3B gene (PMID 33854195)
- [azoxystrobin co-treated with 2-chloro-N-(4-chlorobiphenyl-2-yl)nicotinamide co-treated with Chlorpyrifos co-treated with Glyphosate co-treated with imidacloprid co-treated with Thiabendazole] results in decreased expression of PSMC2 mRNA (PMID 33854195)
- [azoxystrobin co-treated with 2-chloro-N-(4-chlorobiphenyl-2-yl)nicotinamide co-treated with Chlorpyrifos co-treated with Glyphosate co-treated with imidacloprid co-treated with Thiabendazole] results in decreased expression of PSMC4 mRNA (PMID 33854195)
- [azoxystrobin co-treated with 2-chloro-N-(4-chlorobiphenyl-2-yl)nicotinamide co-treated with Chlorpyrifos co-treated with Glyphosate co-treated with imidacloprid co-treated with Thiabendazole] results in decreased expression of PSMC5 mRNA (PMID 33854195)
- [azoxystrobin co-treated with 2-chloro-N-(4-chlorobiphenyl-2-yl)nicotinamide co-treated with Chlorpyrifos co-treated with Glyphosate co-treated with imidacloprid co-treated with Thiabendazole] results in decreased expression of PTPA mRNA (PMID 33854195)
- [azoxystrobin co-treated with 2-chloro-N-(4-chlorobiphenyl-2-yl)nicotinamide co-treated with Chlorpyrifos co-treated with Glyphosate co-treated with imidacloprid co-treated with Thiabendazole] results in increased expression of PUS10 mRNA (PMID 33854195)
- [azoxystrobin co-treated with 2-chloro-N-(4-chlorobiphenyl-2-yl)nicotinamide co-treated with Chlorpyrifos co-treated with Glyphosate co-treated with imidacloprid co-treated with Thiabendazole] results in increased expression of RABEP1 mRNA (PMID 33854195)
- [azoxystrobin co-treated with 2-chloro-N-(4-chlorobiphenyl-2-yl)nicotinamide co-treated with Chlorpyrifos co-treated with Glyphosate co-treated with imidacloprid co-treated with Thiabendazole] results in increased expression of RABL2 mRNA (PMID 33854195)
- [azoxystrobin co-treated with 2-chloro-N-(4-chlorobiphenyl-2-yl)nicotinamide co-treated with Chlorpyrifos co-treated with Glyphosate co-treated with imidacloprid co-treated with Thiabendazole] results in decreased methylation of RAMAC gene (PMID 33854195)
- [azoxystrobin co-treated with 2-chloro-N-(4-chlorobiphenyl-2-yl)nicotinamide co-treated with Chlorpyrifos co-treated with Glyphosate co-treated with imidacloprid co-treated with Thiabendazole] results in decreased expression of RANGAP1 mRNA (PMID 33854195)
- [azoxystrobin co-treated with 2-chloro-N-(4-chlorobiphenyl-2-yl)nicotinamide co-treated with Chlorpyrifos co-treated with Glyphosate co-treated with imidacloprid co-treated with Thiabendazole] results in decreased expression of RARS1 mRNA (PMID 33854195)
- [azoxystrobin co-treated with 2-chloro-N-(4-chlorobiphenyl-2-yl)nicotinamide co-treated with Chlorpyrifos co-treated with Glyphosate co-treated with imidacloprid co-treated with Thiabendazole] results in decreased expression of RBM14 mRNA (PMID 33854195)
- [azoxystrobin co-treated with 2-chloro-N-(4-chlorobiphenyl-2-yl)nicotinamide co-treated with Chlorpyrifos co-treated with Glyphosate co-treated with imidacloprid co-treated with Thiabendazole] results in increased expression of RBM3 mRNA (PMID 33854195)
- [azoxystrobin co-treated with 2-chloro-N-(4-chlorobiphenyl-2-yl)nicotinamide co-treated with Chlorpyrifos co-treated with Glyphosate co-treated with imidacloprid co-treated with Thiabendazole] results in decreased methylation of RBPMS gene (PMID 33854195)
- [azoxystrobin co-treated with 2-chloro-N-(4-chlorobiphenyl-2-yl)nicotinamide co-treated with Chlorpyrifos co-treated with Glyphosate co-treated with imidacloprid co-treated with Thiabendazole] results in increased expression of RESF1 mRNA (PMID 33854195)
- [azoxystrobin co-treated with 2-chloro-N-(4-chlorobiphenyl-2-yl)nicotinamide co-treated with Chlorpyrifos co-treated with Glyphosate co-treated with imidacloprid co-treated with Thiabendazole] results in increased expression of REV1 mRNA (PMID 33854195)
- [azoxystrobin co-treated with 2-chloro-N-(4-chlorobiphenyl-2-yl)nicotinamide co-treated with Chlorpyrifos co-treated with Glyphosate co-treated with imidacloprid co-treated with Thiabendazole] results in increased expression of RFX7 mRNA (PMID 33854195)
- [azoxystrobin co-treated with 2-chloro-N-(4-chlorobiphenyl-2-yl)nicotinamide co-treated with Chlorpyrifos co-treated with Glyphosate co-treated with imidacloprid co-treated with Thiabendazole] results in decreased methylation of RGCC gene (PMID 33854195)
- [azoxystrobin co-treated with 2-chloro-N-(4-chlorobiphenyl-2-yl)nicotinamide co-treated with Chlorpyrifos co-treated with Glyphosate co-treated with imidacloprid co-treated with Thiabendazole] results in decreased expression of RGS16 mRNA (PMID 33854195)
- [azoxystrobin co-treated with 2-chloro-N-(4-chlorobiphenyl-2-yl)nicotinamide co-treated with Chlorpyrifos co-treated with Glyphosate co-treated with imidacloprid co-treated with Thiabendazole] results in increased expression of RHOBTB3 mRNA (PMID 33854195)
- [azoxystrobin co-treated with 2-chloro-N-(4-chlorobiphenyl-2-yl)nicotinamide co-treated with Chlorpyrifos co-treated with Glyphosate co-treated with imidacloprid co-treated with Thiabendazole] results in increased methylation of RNASE10 gene (PMID 33854195)
- [azoxystrobin co-treated with 2-chloro-N-(4-chlorobiphenyl-2-yl)nicotinamide co-treated with Chlorpyrifos co-treated with Glyphosate co-treated with imidacloprid co-treated with Thiabendazole] results in decreased methylation of RND3 gene (PMID 33854195)
- [azoxystrobin co-treated with 2-chloro-N-(4-chlorobiphenyl-2-yl)nicotinamide co-treated with Chlorpyrifos co-treated with Glyphosate co-treated with imidacloprid co-treated with Thiabendazole] results in increased expression of RND3 mRNA (PMID 33854195)
- [azoxystrobin co-treated with 2-chloro-N-(4-chlorobiphenyl-2-yl)nicotinamide co-treated with Chlorpyrifos co-treated with Glyphosate co-treated with imidacloprid co-treated with Thiabendazole] results in decreased expression of RORC mRNA (PMID 33854195)
- [azoxystrobin co-treated with 2-chloro-N-(4-chlorobiphenyl-2-yl)nicotinamide co-treated with Chlorpyrifos co-treated with Glyphosate co-treated with imidacloprid co-treated with Thiabendazole] results in increased methylation of RXYLT1 gene (PMID 33854195)
- [azoxystrobin co-treated with 2-chloro-N-(4-chlorobiphenyl-2-yl)nicotinamide co-treated with Chlorpyrifos co-treated with Glyphosate co-treated with imidacloprid co-treated with Thiabendazole] results in decreased methylation of SALL4 gene (PMID 33854195)
- [azoxystrobin co-treated with 2-chloro-N-(4-chlorobiphenyl-2-yl)nicotinamide co-treated with Chlorpyrifos co-treated with Glyphosate co-treated with imidacloprid co-treated with Thiabendazole] results in decreased expression of SARDH mRNA (PMID 33854195)
- [azoxystrobin co-treated with 2-chloro-N-(4-chlorobiphenyl-2-yl)nicotinamide co-treated with Chlorpyrifos co-treated with Glyphosate co-treated with imidacloprid co-treated with Thiabendazole] results in increased expression of SCNN1A mRNA (PMID 33854195)
- [azoxystrobin co-treated with 2-chloro-N-(4-chlorobiphenyl-2-yl)nicotinamide co-treated with Chlorpyrifos co-treated with Glyphosate co-treated with imidacloprid co-treated with Thiabendazole] results in increased expression of SDR42E1 mRNA (PMID 33854195)
- [azoxystrobin co-treated with 2-chloro-N-(4-chlorobiphenyl-2-yl)nicotinamide co-treated with Chlorpyrifos co-treated with Glyphosate co-treated with imidacloprid co-treated with Thiabendazole] results in decreased expression of SERPINA1 mRNA (PMID 33854195)
- [azoxystrobin co-treated with 2-chloro-N-(4-chlorobiphenyl-2-yl)nicotinamide co-treated with Chlorpyrifos co-treated with Glyphosate co-treated with imidacloprid co-treated with Thiabendazole] results in decreased expression of SESN2 mRNA (PMID 33854195)
- [azoxystrobin co-treated with 2-chloro-N-(4-chlorobiphenyl-2-yl)nicotinamide co-treated with Chlorpyrifos co-treated with Glyphosate co-treated with imidacloprid co-treated with Thiabendazole] results in decreased expression of SETD6 mRNA (PMID 33854195)
- [azoxystrobin co-treated with 2-chloro-N-(4-chlorobiphenyl-2-yl)nicotinamide co-treated with Chlorpyrifos co-treated with Glyphosate co-treated with imidacloprid co-treated with Thiabendazole] results in increased methylation of SFRP2 gene (PMID 33854195)
- [azoxystrobin co-treated with 2-chloro-N-(4-chlorobiphenyl-2-yl)nicotinamide co-treated with Chlorpyrifos co-treated with Glyphosate co-treated with imidacloprid co-treated with Thiabendazole] results in increased expression of SH3BP2 mRNA (PMID 33854195)
- [azoxystrobin co-treated with 2-chloro-N-(4-chlorobiphenyl-2-yl)nicotinamide co-treated with Chlorpyrifos co-treated with Glyphosate co-treated with imidacloprid co-treated with Thiabendazole] results in decreased expression of SIGIRR mRNA (PMID 33854195)
- [azoxystrobin co-treated with 2-chloro-N-(4-chlorobiphenyl-2-yl)nicotinamide co-treated with Chlorpyrifos co-treated with Glyphosate co-treated with imidacloprid co-treated with Thiabendazole] results in increased expression of SIK2 mRNA (PMID 33854195)
- [azoxystrobin co-treated with 2-chloro-N-(4-chlorobiphenyl-2-yl)nicotinamide co-treated with Chlorpyrifos co-treated with Glyphosate co-treated with imidacloprid co-treated with Thiabendazole] results in increased expression of SLC12A6 mRNA (PMID 33854195)
- [azoxystrobin co-treated with 2-chloro-N-(4-chlorobiphenyl-2-yl)nicotinamide co-treated with Chlorpyrifos co-treated with Glyphosate co-treated with imidacloprid co-treated with Thiabendazole] results in increased expression of SLC20A1 mRNA (PMID 33854195)
- [azoxystrobin co-treated with 2-chloro-N-(4-chlorobiphenyl-2-yl)nicotinamide co-treated with Chlorpyrifos co-treated with Glyphosate co-treated with imidacloprid co-treated with Thiabendazole] results in decreased expression of SLC25A39 mRNA (PMID 33854195)
- [azoxystrobin co-treated with 2-chloro-N-(4-chlorobiphenyl-2-yl)nicotinamide co-treated with Chlorpyrifos co-treated with Glyphosate co-treated with imidacloprid co-treated with Thiabendazole] results in increased expression of SLC26A6 mRNA (PMID 33854195)
- [azoxystrobin co-treated with 2-chloro-N-(4-chlorobiphenyl-2-yl)nicotinamide co-treated with Chlorpyrifos co-treated with Glyphosate co-treated with imidacloprid co-treated with Thiabendazole] results in decreased expression of SLC37A2 mRNA (PMID 33854195)
- [azoxystrobin co-treated with 2-chloro-N-(4-chlorobiphenyl-2-yl)nicotinamide co-treated with Chlorpyrifos co-treated with Glyphosate co-treated with imidacloprid co-treated with Thiabendazole] results in decreased methylation of SLK gene (PMID 33854195)
- [azoxystrobin co-treated with 2-chloro-N-(4-chlorobiphenyl-2-yl)nicotinamide co-treated with Chlorpyrifos co-treated with Glyphosate co-treated with imidacloprid co-treated with Thiabendazole] results in increased expression of SMAD7 mRNA (PMID 33854195)
- [azoxystrobin co-treated with 2-chloro-N-(4-chlorobiphenyl-2-yl)nicotinamide co-treated with Chlorpyrifos co-treated with Glyphosate co-treated with imidacloprid co-treated with Thiabendazole] results in decreased methylation of SMPX gene (PMID 33854195)
- [azoxystrobin co-treated with 2-chloro-N-(4-chlorobiphenyl-2-yl)nicotinamide co-treated with Chlorpyrifos co-treated with Glyphosate co-treated with imidacloprid co-treated with Thiabendazole] results in decreased expression of SNRNP200 mRNA (PMID 33854195)
- [azoxystrobin co-treated with 2-chloro-N-(4-chlorobiphenyl-2-yl)nicotinamide co-treated with Chlorpyrifos co-treated with Glyphosate co-treated with imidacloprid co-treated with Thiabendazole] results in increased expression of SNX4 mRNA (PMID 33854195)
- [azoxystrobin co-treated with 2-chloro-N-(4-chlorobiphenyl-2-yl)nicotinamide co-treated with Chlorpyrifos co-treated with Glyphosate co-treated with imidacloprid co-treated with Thiabendazole] results in increased expression of SOCS3 mRNA (PMID 33854195)
- [azoxystrobin co-treated with 2-chloro-N-(4-chlorobiphenyl-2-yl)nicotinamide co-treated with Chlorpyrifos co-treated with Glyphosate co-treated with imidacloprid co-treated with Thiabendazole] results in decreased expression of SOD3 mRNA (PMID 33854195)
- [azoxystrobin co-treated with 2-chloro-N-(4-chlorobiphenyl-2-yl)nicotinamide co-treated with Chlorpyrifos co-treated with Glyphosate co-treated with imidacloprid co-treated with Thiabendazole] results in increased methylation of SOHLH1 gene (PMID 33854195)
- [azoxystrobin co-treated with 2-chloro-N-(4-chlorobiphenyl-2-yl)nicotinamide co-treated with Chlorpyrifos co-treated with Glyphosate co-treated with imidacloprid co-treated with Thiabendazole] results in increased expression of SPAG1 mRNA (PMID 33854195)
- [azoxystrobin co-treated with 2-chloro-N-(4-chlorobiphenyl-2-yl)nicotinamide co-treated with Chlorpyrifos co-treated with Glyphosate co-treated with imidacloprid co-treated with Thiabendazole] results in decreased methylation of SRD5A2 gene (PMID 33854195)
- [azoxystrobin co-treated with 2-chloro-N-(4-chlorobiphenyl-2-yl)nicotinamide co-treated with Chlorpyrifos co-treated with Glyphosate co-treated with imidacloprid co-treated with Thiabendazole] results in increased expression of SRRM2 mRNA (PMID 33854195)
- [azoxystrobin co-treated with 2-chloro-N-(4-chlorobiphenyl-2-yl)nicotinamide co-treated with Chlorpyrifos co-treated with Glyphosate co-treated with imidacloprid co-treated with Thiabendazole] results in increased expression of SRSF5 mRNA (PMID 33854195)
- [azoxystrobin co-treated with 2-chloro-N-(4-chlorobiphenyl-2-yl)nicotinamide co-treated with Chlorpyrifos co-treated with Glyphosate co-treated with imidacloprid co-treated with Thiabendazole] results in increased expression of STARD9 mRNA (PMID 33854195)
- [azoxystrobin co-treated with 2-chloro-N-(4-chlorobiphenyl-2-yl)nicotinamide co-treated with Chlorpyrifos co-treated with Glyphosate co-treated with imidacloprid co-treated with Thiabendazole] results in decreased expression of SUSD2 mRNA (PMID 33854195)
- [azoxystrobin co-treated with 2-chloro-N-(4-chlorobiphenyl-2-yl)nicotinamide co-treated with Chlorpyrifos co-treated with Glyphosate co-treated with imidacloprid co-treated with Thiabendazole] results in decreased expression of SYMPK mRNA (PMID 33854195)
- [azoxystrobin co-treated with 2-chloro-N-(4-chlorobiphenyl-2-yl)nicotinamide co-treated with Chlorpyrifos co-treated with Glyphosate co-treated with imidacloprid co-treated with Thiabendazole] results in decreased expression of TAT mRNA (PMID 33854195)
- [azoxystrobin co-treated with 2-chloro-N-(4-chlorobiphenyl-2-yl)nicotinamide co-treated with Chlorpyrifos co-treated with Glyphosate co-treated with imidacloprid co-treated with Thiabendazole] results in increased expression of TDP2 mRNA (PMID 33854195)
- [azoxystrobin co-treated with 2-chloro-N-(4-chlorobiphenyl-2-yl)nicotinamide co-treated with Chlorpyrifos co-treated with Glyphosate co-treated with imidacloprid co-treated with Thiabendazole] results in increased expression of TEAD2 mRNA (PMID 33854195)
- [azoxystrobin co-treated with 2-chloro-N-(4-chlorobiphenyl-2-yl)nicotinamide co-treated with Chlorpyrifos co-treated with Glyphosate co-treated with imidacloprid co-treated with Thiabendazole] results in decreased expression of TECR mRNA (PMID 33854195)
- [azoxystrobin co-treated with 2-chloro-N-(4-chlorobiphenyl-2-yl)nicotinamide co-treated with Chlorpyrifos co-treated with Glyphosate co-treated with imidacloprid co-treated with Thiabendazole] results in increased expression of TGDS mRNA (PMID 33854195)
- [azoxystrobin co-treated with 2-chloro-N-(4-chlorobiphenyl-2-yl)nicotinamide co-treated with Chlorpyrifos co-treated with Glyphosate co-treated with imidacloprid co-treated with Thiabendazole] results in decreased expression of TGFBI mRNA (PMID 33854195)
- [azoxystrobin co-treated with 2-chloro-N-(4-chlorobiphenyl-2-yl)nicotinamide co-treated with Chlorpyrifos co-treated with Glyphosate co-treated with imidacloprid co-treated with Thiabendazole] results in increased expression of TJAP1 mRNA (PMID 33854195)
- Acetylcysteine inhibits the reaction [Glyphosate results in decreased expression of TJP1 protein] (PMID 34906888)
- [azoxystrobin co-treated with 2-chloro-N-(4-chlorobiphenyl-2-yl)nicotinamide co-treated with Chlorpyrifos co-treated with Glyphosate co-treated with imidacloprid co-treated with Thiabendazole] results in decreased expression of TKT mRNA (PMID 33854195)
- [azoxystrobin co-treated with 2-chloro-N-(4-chlorobiphenyl-2-yl)nicotinamide co-treated with Chlorpyrifos co-treated with Glyphosate co-treated with imidacloprid co-treated with Thiabendazole] results in decreased expression of TMBIM6 mRNA (PMID 33854195)
- [azoxystrobin co-treated with 2-chloro-N-(4-chlorobiphenyl-2-yl)nicotinamide co-treated with Chlorpyrifos co-treated with Glyphosate co-treated with imidacloprid co-treated with Thiabendazole] results in increased expression of TMEM268 mRNA (PMID 33854195)
- [azoxystrobin co-treated with 2-chloro-N-(4-chlorobiphenyl-2-yl)nicotinamide co-treated with Chlorpyrifos co-treated with Glyphosate co-treated with imidacloprid co-treated with Thiabendazole] results in decreased expression of TMT1B mRNA (PMID 33854195)
- [azoxystrobin co-treated with 2-chloro-N-(4-chlorobiphenyl-2-yl)nicotinamide co-treated with Chlorpyrifos co-treated with Glyphosate co-treated with imidacloprid co-treated with Thiabendazole] results in increased expression of TNFAIP2 mRNA (PMID 33854195)
- [azoxystrobin co-treated with 2-chloro-N-(4-chlorobiphenyl-2-yl)nicotinamide co-treated with Chlorpyrifos co-treated with Glyphosate co-treated with imidacloprid co-treated with Thiabendazole] results in decreased expression of TOR3A mRNA (PMID 33854195)
- [azoxystrobin co-treated with 2-chloro-N-(4-chlorobiphenyl-2-yl)nicotinamide co-treated with Chlorpyrifos co-treated with Glyphosate co-treated with imidacloprid co-treated with Thiabendazole] results in increased expression of TRAF3IP2 mRNA (PMID 33854195)
- [azoxystrobin co-treated with 2-chloro-N-(4-chlorobiphenyl-2-yl)nicotinamide co-treated with Chlorpyrifos co-treated with Glyphosate co-treated with imidacloprid co-treated with Thiabendazole] results in increased expression of TRAFD1 mRNA (PMID 33854195)
- [azoxystrobin co-treated with 2-chloro-N-(4-chlorobiphenyl-2-yl)nicotinamide co-treated with Chlorpyrifos co-treated with Glyphosate co-treated with imidacloprid co-treated with Thiabendazole] results in increased expression of TRIM34 mRNA (PMID 33854195)
- [azoxystrobin co-treated with 2-chloro-N-(4-chlorobiphenyl-2-yl)nicotinamide co-treated with Chlorpyrifos co-treated with Glyphosate co-treated with imidacloprid co-treated with Thiabendazole] results in decreased expression of TSC22D3 mRNA (PMID 33854195)
- [azoxystrobin co-treated with 2-chloro-N-(4-chlorobiphenyl-2-yl)nicotinamide co-treated with Chlorpyrifos co-treated with Glyphosate co-treated with imidacloprid co-treated with Thiabendazole] results in increased expression of UBA3 mRNA (PMID 33854195)
- [azoxystrobin co-treated with 2-chloro-N-(4-chlorobiphenyl-2-yl)nicotinamide co-treated with Chlorpyrifos co-treated with Glyphosate co-treated with imidacloprid co-treated with Thiabendazole] results in decreased expression of UBB mRNA (PMID 33854195)
- [azoxystrobin co-treated with 2-chloro-N-(4-chlorobiphenyl-2-yl)nicotinamide co-treated with Chlorpyrifos co-treated with Glyphosate co-treated with imidacloprid co-treated with Thiabendazole] results in decreased expression of UBC mRNA (PMID 33854195)
